EC 2.4.1.153: UDP-N-acetylglucosamine--dolichyl-phosphate N-acetylglucosaminyltransferase

Reaction catalysed:
- a di-trans,poly-cis-dolichyl phosphate + UDP-N-acetyl-alpha-D-glucosamine = an N-acetyl-alpha-D-glucosaminyl-phospho-di-trans,poly-cis-dolichol + UDP
Other names: dolichyl-phosphate acetylglucosaminyltransferase; dolichyl-phosphate alpha-N-acetylglucosaminyltransferase
Comments:
- The enzyme, characterized from the methanogenic archaeon Methanococcus voltae, initiates N-linked glycosylation in that organism.
- The enzyme differs from the eukaryotic enzyme, which leaves one additional phosphate group on the dolichyl product (cf. EC 2.7.8.15).
Class: Transferases (EC 2.-.-.-) > Glycosyltransferases (EC 2.4.-.-) > Hexosyltransferases (EC 2.4.1.-)
Rhea reactions: a di-trans,poly-cis-dolichyl phosphate + UDP-N-acetyl-alpha-D-glucosamine = an N-acetyl-alpha-D-glucosaminyl-phospho-di-trans,poly-cis-dolichol + UDP (RHEA:14693)
Pathways recorded on its proteins:
- Cell surface structure biogenesis; S-layer biogenesis (1)
- Protein modification; protein glycosylation (1)

Swiss-Prot proteins (1 in 1 organisms):
- Methanococcus voltae: aglK (B3VA58)
